Enzyme: pyruvate, water dikinase
EC 2.7.9.2
Class: Transferases > Transferring phosphorus-containing groups > Phosphotransferases with paired acceptors
Systematic name: ATP:pyruvate, water phosphotransferase
Also called: phosphoenolpyruvate synthase; pyruvate-water dikinase (phosphorylating); PEP synthetase; phosphoenolpyruvate synthase; phoephoenolpyruvate synthetase; phosphoenolpyruvic synthase; phosphopyruvate synthetase

Reaction:
ATP + pyruvate + H2O = AMP + phosphoenolpyruvate + phosphate

Reactions in KEGG:
ATP + Pyruvate + H2O <=> AMP + Phosphoenolpyruvate + Orthophosphate (R00199)

Substrates:
ATP; pyruvate; H2O

Products:
AMP; phosphoenolpyruvate; phosphate

Pathways:
Glycolysis / Gluconeogenesis (map00010)
Pyruvate metabolism (map00620)
Methane metabolism (map00680)
Carbon fixation pathways in prokaryotes (map00720)
Metabolic pathways (map01100)
Biosynthesis of secondary metabolites (map01110)
Microbial metabolism in diverse environments (map01120)

Comment:
A manganese protein.

Orthologs:
pyruvate, water dikinase (pps, ppsA, K01007): E. coli ppsA

History:
EC 2.7.9.2 created 1976

References:
Berman KM and Cohn M. Phosphoenolpyruvate synthetase of Escherichia coli. Purification, some properties, and the role of divalent metal ions. J Biol Chem 245:5309-18 (1970) PMID:4319237
Berman KM and Cohn M. Phosphoenolpyruvate synthetase. Partial reactions studied with adenosine triphosphate analogues and the inorganic phosphate-H2 18O exchange reaction. J Biol Chem 245:5319-25 (1970) PMID:4319238
Cooper RA and Kornberg HL. Net formation of phosphoenolpyruvate from pyruvate by Escherichia coli. Biochim Biophys Acta 104:618-20 (1965) PMID:5322808
Cooper RA and Kornberg HL. Phosphoenolpyruvate synthetase. Methods Enzymol 13:309-314 (1969)
